Dimethylallyl diphosphate biosynthesis in Kosmotoga olearia (strain ATCC BAA-1733 / DSM 21960 / TBF 19.5.1)

Class: Isoprenoid biosynthesis

Sub-pathway: dimethylallyl diphosphate from (2E)-4-hydroxy-3-methylbutenyl diphosphate
Step 1 of 1: 4-hydroxy-3-methylbut-2-enyl diphosphate reductase, gene ispH (Kole_0213), UniProt C5CIU9, EC 1.17.7.4
  isopentenyl diphosphate + 2 oxidized [2Fe-2S]-[ferredoxin] + H2O = (2E)-4-hydroxy-3-methylbut-2-enyl diphosphate + 2 reduced [2Fe-2S]-[ferredoxin] + 2 H(+) [RHEA:24488]
  dimethylallyl diphosphate + 2 oxidized [2Fe-2S]-[ferredoxin] + H2O = (2E)-4-hydroxy-3-methylbut-2-enyl diphosphate + 2 reduced [2Fe-2S]-[ferredoxin] + 2 H(+) [RHEA:24825]
  Cofactors: [4Fe-4S] cluster
  Evidence for the pathway: by sequence model
